Relations of Homo sapiens PGBD3 in Comparative Toxicogenomics Database, through Pathway Commons
This database curates links between chemicals and genes. Its gene-to-gene pairs are inferred by rule, often only because both genes are linked to the same chemical, so the cited papers may not show a direct effect.

PGBD3 has its expression controlled by INS [PMID 28628672].
PGBD3 is affected by 2,3,7,8-tetrachlorodibenzodioxine [PMID 20106945, 21632981]; 3-isobutyl-1-methyl-7H-xanthine [PMID 28628672]; 4,4'-sulfonyldiphenol [PMID 28628672]; CGP 52608 [PMID 28238834]; Delta(9)-tetrahydrocannabinol [PMID 29691375]; aflatoxin B1 [PMID 27153756]; aflatoxin M1 [PMID 30928695]; benzo[a]pyrene [PMID 20064835, 20106945]; benzo[a]pyrene diol epoxide I [PMID 19150397, 26238291]; caffeine [PMID 35688186]; copper(II) sulfate [PMID 19549813]; coumarin [PMID 35688186]; cyclosporin A [PMID 20106945]; dexamethasone [PMID 28628672]; formaldehyde [PMID 20655997]; indometacin [PMID 28628672]; methyl methanesulfonate [PMID 23649840]; quercetin [PMID 21632981]; urethane [PMID 28818685]; valproic acid [PMID 25979313, 29154799].
PGBD3 is in a complex with RORA.